asparaginase

Organism: Escherichia coli K-12

Subunits:
Isoaspartyl peptidase (iaaA, UniProt P37595), 4 copies, EC 3.4.19.5. Involved in hydrolase activity. May be involved in glutathione, and possibly other peptide, transport, although these results could also be due to polar effects of disruption.
L-asparaginase 1 (ansA, UniProt P0A962), 4 copies, EC 3.5.1.1. Involved in asparaginase activity. L-asparagine + H(2)O = L-aspartate + NH(3).
L-asparaginase 2 (ansB, UniProt P00805), 4 copies, EC 3.5.1.1. Involved in asparaginase activity. L-asparagine + H(2)O = L-aspartate + NH(3).

Reactions catalysed:
L-Asparagine + Water => L-Aspartic acid + Ammonium